D-Threitol
KEGG compound C16884

Properties:
  Formula: C4H10O4
  Exact mass: 122.0579
  Mol weight: 122.12

Reactions:
  D-Threitol + NADP+ <=> D-Erythrulose + NADPH + H+ (R08573, EC 1.1.1.162)
  D-Threitol + NAD+ <=> D-Erythrulose + NADH + H+ (R11342, EC 1.1.1.403)

Cross-references:
  CAS: 2418-52-2
  PubChem: 96023387
  ChEBI: 48300
  KNApSAcK: C00034313 C00037074
  PDB-CCD: 3VB[PDBj]
  NIKKAJI: J7.872G
